Triiodothyronine
Gallus gallus, Comparative Toxicogenomics Database, MeSH D014284

Triiodothyronine results in increased expression of mRNA:
- DIO2, NRGN, THRA, THRB (PMID 21212296)
- HSD3B2 (PMID 21798688)

Triiodothyronine binds to protein:
- THRA, THRB (PMID 24375616)
- TTR (PMID 12649043)

Triiodothyronine results in decreased expression of mRNA:
- ANKRD9 (PMID 19788857)
- TTR (PMID 21212296)

Triiodothyronine affects the expression of mRNA:
- CYP11A1, STAR (PMID 21798688)

Triiodothyronine binds to protein alternative form:
- THRA (PMID 12538616)

Triiodothyronine binds to protein modified form:
- THRB (PMID 12649043)

Interactions in context:
- Triiodothyronine inhibits the reaction [[6-fluorotestosterone co-treated with Norgestrel] binds to and results in increased activity of AR protein] (PMID 33049310)
- Triiodothyronine affects the reaction [LHB protein affects the expression of CYP11A1 mRNA] (PMID 21798688)
- Triiodothyronine binds to and results in increased activity of ESR1 protein (PMID 33049310)
- Triiodothyronine promotes the reaction [LHB protein results in increased expression of HSD3B2 mRNA] (PMID 21798688)
- Triiodothyronine affects the reaction [LHB protein results in increased expression of STAR mRNA] (PMID 21798688)
- Triiodothyronine inhibits the reaction [LHB protein results in increased abundance of Estradiol] (PMID 19394185)
- beauvericin inhibits the reaction [Triiodothyronine results in increased expression of THRA mRNA] (PMID 30716354)
- deoxynivalenol inhibits the reaction [Triiodothyronine results in increased expression of THRA mRNA] (PMID 30716354)
- desethylamiodarone inhibits the reaction [Triiodothyronine binds to THRA protein] (PMID 7589780)
- desethylamiodarone inhibits the reaction [Triiodothyronine binds to THRA protein alternative form] (PMID 12538616)
- Dronedarone inhibits the reaction [Triiodothyronine binds to THRA protein alternative form] (PMID 12538616)
- Dronedarone metabolite inhibits the reaction [Triiodothyronine binds to THRA protein alternative form] (PMID 12538616)
- ochratoxin A inhibits the reaction [Triiodothyronine results in increased expression of THRA mRNA] (PMID 30716354)
- 4-nonylphenol analog inhibits the reaction [Triiodothyronine binds to TTR protein] (PMID 12649043)
- 4-nonylphenol inhibits the reaction [Triiodothyronine binds to TTR protein] (PMID 12649043)
- bisphenol A analog inhibits the reaction [Triiodothyronine binds to TTR protein] (PMID 12649043)
- bisphenol A inhibits the reaction [Triiodothyronine binds to TTR protein] (PMID 12649043)
- Diethylstilbestrol inhibits the reaction [Triiodothyronine metabolite binds to TTR protein] (PMID 12581883)
- ioxynil inhibits the reaction [Triiodothyronine metabolite binds to TTR protein] (PMID 12581883)
- Pentachlorophenol inhibits the reaction [Triiodothyronine metabolite binds to TTR protein] (PMID 12581883)
- Phenols inhibits the reaction [Triiodothyronine binds to TTR protein] (PMID 12649043)
- Water Pollutants, Chemical inhibits the reaction [Triiodothyronine binds to TTR protein] (PMID 12649043)

Effects on cell and tissue processes:
- [nuciferine affects thyroid hormone metabolic process] which results in decreased abundance of Triiodothyronine, in Plasma (PMID 33248627)
